Tricarboxylic acid cycle in Myxococcus xanthus (strain DK1622)

Class: Carbohydrate metabolism

Sub-pathway: (S)-malate from fumarate
Step 1 of 1: Fumarate hydratase class II, gene fumC (MXAN_6439), UniProt P95331, EC 4.2.1.2
  (S)-malate = fumarate + H2O [RHEA:12460]
  Location: Cytoplasm
  Function: Involved in the TCA cycle. Catalyzes the stereospecific interconversion of fumarate to L-malate.
  Evidence for the pathway: by sequence model

Sub-pathway: succinate from succinyl-CoA (ligase route)
Step 1 of 1: Succinate--CoA ligase [ADP-forming] subunit beta, gene sucC (MXAN_3541), UniProt Q1D6I9, EC 6.2.1.5
  succinyl-CoA + ADP + phosphate => succinate + ATP + CoA [RHEA:17661]
  succinyl-CoA + GDP + phosphate => GTP + succinate + CoA [RHEA:22120]
  Cofactors: Mg(2+)
  Function: Succinyl-CoA synthetase functions in the citric acid cycle (TCA), coupling the hydrolysis of succinyl-CoA to the synthesis of either ATP or GTP and thus represents the only step of substrate-level phosphorylation in the TCA. The beta subunit provides nucleotide specificity of the enzyme and binds the substrate succinate, while the binding sites for coenzyme A and phosphate are found in the alpha subunit.
  Evidence for the pathway: by sequence model
